# High-throughput cluster 229
Organism: Saccharomyces cerevisiae S288C
Source: YHTP2008, clusters from affinity purification and mass spectrometry

Subunits:
1. NNF2
2. YEL043W